Pathway figure: Izb regulation of PTHR signaling cascade in bone
Paper: Ixazomib enhances parathyroid hormone–induced β-catenin/T-cell factor signaling by dissociating β-catenin from the parathyroid hormone receptor. Yanmei Yang, et al. Mol Biol Cell. 2017 Jul 1;28(13):1792-1803. PMC5491187, FIGURE 8:
Text mining of the figure suggests these Homo sapiens genes: CREM, CREB3, PRKAR2A, PTHLH, ATF2, CREB3L4, CREB1, PRKACA, PRKAR1B, PRKACB, PLCD1, PRKAR1A, PLCB2, PLCG1, PRKACG, CREB3L1, CREB5, PTH, PLCG2, PLCD4, PLCZ1, ATF1, PLCB3, PRKAR2B, PLCB1, PLCD3, PLCB4, CREB3L3, CREB3L2, PLCE1

Caption: Model of Izb regulation of PTHR signaling cascade in bone. Both PTH and Izb are able to induce β-catenin (β-Cat)/TCF signaling. Izb stabilizes β-Cat by inhibiting its proteasome degradation. β-Cat–mediated PTHR signaling switch is blocked by Izb due to its promoting of β-Cat translocation, thereby dissociating β-Cat from the PTHR. Izb facilitates PTH stimulation of CREB phosphorylation, β-Cat (Ser-675) phosphorylation, GSK3β (Ser-9) phosphorylation, and TCF/Lef activity through a cAMP/PKA signaling pathway. Collectively these findings suggest that the combination of PTH and Izb favors the anabolic PTH action in bone.
